MAPK activated protein kinases
Organism: Homo sapiens
Source: HGNC, mainclass

Members (11):
1. MAPKAPK2, MAPKAPK3, MAPKAPK5, MKNK1, MKNK2, RPS6KA1, RPS6KA2, RPS6KA3, RPS6KA4, RPS6KA5, RPS6KA6